# Buloxibutid sodium (USAN)
KEGG drug D13134

Properties:
- Formula: C23H28N3O4S2. Na
- Exact mass: 497.1419
- Mol weight: 497.61

Efficacy:
- Angiotensin II receptor agonist

Targets:
- AGTR1
- AGTR2

Pathways of the targets:
- Neuroactive ligand-receptor interaction (hsa04080)
- Adrenergic signaling in cardiomyocytes (hsa04261)
- Renin-angiotensin system (hsa04614)

Classification:
- Target-based classification of drugs > G Protein-coupled receptors > Rhodopsin family > Angiotensin > AGTR1
- Target-based classification of drugs > G Protein-coupled receptors > Rhodopsin family > Angiotensin > AGTR2

Comment:
- Treatment of Idiopathic pulmonary fibrosis
- Chemical structure group: DG03353

Cross-references:
- CAS: 2709031-33-2
- PubChem: 513757671
